STX17 (syntaxin 17)
Homo sapiens, PhosphoSitePlus regulatory sites

Protein type: Membrane protein, integral; Membrane protein, multi-pass; Vesicle
UniProt: P56962

Modified sites with a known effect (4):
- S2 phosphorylation: ______MsEDEEKVK | function: molecular association, regulation | process: autophagy, inhibited; signaling pathway regulation | protein binding: VPS33A (induced); VAMP7 (disrupted); SNAP29 (disrupted) | PMID 30655294
- Y157 phosphorylation: SQSLTQIyALPEIPQ | function: molecular association, regulation | protein binding: COPB1 (disrupted) | note: regulates STX17 dependent membrane trafficking | PMID 23006999
- S202 phosphorylation: SQQEKIDsIADHVNS | domain SNARE | function: intracellular localization | process: autophagy, induced | protein binding: ATG101 (induced); RB1CC1 (induced) | note: assembly of ULK1-ATG13-FIP200 complexes; Localizes to the Golgi;  colocalization and association with LC3 | PMID 30827897
- S289 phosphorylation: MMEKLTSsCPDLPSQ | function: molecular association, regulation; intracellular localization | process: autophagy, induced | protein binding: FLNA (induced) | PMID 37389864
